Compound: 3'-Phosphoadenylyl sulfate
KEGG compound C00053
Also called: 3'-Phosphoadenosine 5'-phosphosulfate; 3'-Phospho-5'-adenylyl sulfate; PAPS

Properties
- Formula: C10H15N5O13P2S
- Exact mass: 506.9862
- Mol weight: 507.27

Reactions
- 3'-Phosphoadenylyl sulfate + H2O <=> Sulfate + Adenosine 3',5'-bisphosphate (R00507, EC 3.6.2.2)
- 3'-Phosphoadenylyl sulfate + H2O <=> Adenylyl sulfate + Orthophosphate (R00508, EC 3.1.3.7)
- ATP + Adenylyl sulfate <=> ADP + 3'-Phosphoadenylyl sulfate (R00509, EC 2.7.1.25)
- 3'-Phosphoadenylyl sulfate + Estradiol-17beta <=> Adenosine 3',5'-bisphosphate + Estradiol-17beta 3-sulfate (R00535, EC 2.8.2.15)
- 3'-Phosphoadenylyl sulfate + 2-Methoxyestrone <=> Adenosine 3',5'-bisphosphate + 2-Methoxyestrone 3-sulfate (R00536, EC 2.8.2.15)
- 3'-Phosphoadenylyl sulfate + 2-Methoxy-17beta-estradiol <=> Adenosine 3',5'-bisphosphate + 2-Methoxyestradiol-17beta 3-sulfate (R00537, EC 2.8.2.15)
- Alcohol + 3'-Phosphoadenylyl sulfate <=> Alkyl sulfate + Adenosine 3',5'-bisphosphate (R00629, EC 2.8.2.2)
- 3'-Phosphoadenylyl sulfate + Choline <=> Adenosine 3',5'-bisphosphate + Choline sulfate (R01027, EC 2.8.2.6)
- 3'-Phosphoadenylyl sulfate + Thiol <=> Adenosine 3',5'-bisphosphate + S-Alkyl thiosulfate (R01236, EC 2.8.2.16)
- 3'-Phosphoadenylyl sulfate + Phenol <=> Adenosine 3',5'-bisphosphate + Aryl sulfate (R01242, EC 2.8.2.1)
- 3'-Phosphoadenylyl sulfate + Aniline <=> Adenosine 3',5'-bisphosphate + Benzenamine sulfate (R01861, EC 2.8.2.3)
- Thioredoxin + 3'-Phosphoadenylyl sulfate <=> Thioredoxin disulfide + Sulfite + Adenosine 3',5'-bisphosphate (R02021, EC 1.8.4.8)
- 3'-Phosphoadenylyl sulfate + [Heparan sulfate]-glucosamine <=> Adenosine 3',5'-bisphosphate + [Heparan sulfate]-N-sulfoglucosamine (R02122, EC 2.8.2.8)
- 3'-Phosphoadenylyl sulfate + Quercetin <=> Adenosine 3',5'-bisphosphate + Quercetin 3-sulfate (R02159, EC 2.8.2.25)
- 3'-Phosphoadenylyl sulfate + Chondroitin <=> Adenosine 3',5'-bisphosphate + Chondroitin 4-sulfate (R02180, EC 2.8.2.5)
- 3'-Phosphoadenylyl sulfate + Chondroitin <=> Adenosine 3',5'-bisphosphate + Chondroitin 6-sulfate (R02181, EC 2.8.2.17)
- 3'-Phosphoadenylyl sulfate + Estrone <=> Adenosine 3',5'-bisphosphate + Estrone 3-sulfate (R02350, EC 2.8.2.15, 2.8.2.4)
- 3'-Phosphoadenylyl sulfate + Protein tyrosine <=> Adenosine 3',5'-bisphosphate + Protein tyrosine-O-sulfate (R02586, EC 2.8.2.20)
- 3'-Phosphoadenylyl sulfate + Quercetin 3-sulfate <=> Adenosine 3',5'-bisphosphate + Quercetin 3,3'-bissulfate (R02632, EC 2.8.2.26)
- 3'-Phosphoadenylyl sulfate + Quercetin 3-sulfate <=> Adenosine 3',5'-bisphosphate + Quercetin 3,4'-bissulfate (R02633, EC 2.8.2.27)
- 3'-Phosphoadenylyl sulfate + Amine <=> Adenosine 3',5'-bisphosphate + Sulfamate (R02809, EC 2.8.2.3)
- 3'-Phosphoadenylyl sulfate + Cortisol <=> Adenosine 3',5'-bisphosphate + Cortisol 21-sulfate (R02839, EC 2.8.2.18)
- 3'-Phosphoadenylyl sulfate + Renilla luciferin <=> Adenosine 3',5'-bisphosphate + Luciferyl sulfate (R03138, EC 2.8.2.10)
- 3'-Phosphoadenylyl sulfate + Desulfoglucotropeolin <=> Adenosine 3',5'-bisphosphate + Glucotropaeolin (R03214, EC 2.8.2.24)
- 3'-Phosphoadenylyl sulfate + Quercetin 3,3'-bissulfate <=> Adenosine 3',5'-bisphosphate + Quercetin 3,3',7-trissulfate (R03289, EC 2.8.2.28)
- 3'-Phosphoadenylyl sulfate + Dehydroepiandrosterone <=> Adenosine 3',5'-bisphosphate + Dehydroepiandrosterone sulfate (R03405, EC 2.8.2.2)
- 3'-Phosphoadenylyl sulfate + Keratan sulfate <=> Adenosine 3',5'-bisphosphate + Keratan sulfate (R03553, EC 2.8.2.21)
- 3'-Phosphoadenylyl sulfate + Psychosine <=> Adenosine 3',5'-bisphosphate + Psychosine sulfate (R03700, EC 2.8.2.13)
- 3'-Phosphoadenylyl sulfate + Phenolic steroid <=> Adenosine 3',5'-bisphosphate + Steroid O-sulfate (R03946, EC 2.8.2.15)
- 3'-Phosphoadenylyl sulfate + Taurolithocholate <=> Adenosine 3',5'-bisphosphate + Taurolithocholate sulfate (R03987, EC 2.8.2.14)
- 3'-Phosphoadenylyl sulfate + Galactosylceramide <=> Adenosine 3',5'-bisphosphate + Sulfatide (R04017, EC 2.8.2.11)
- 3'-Phosphoadenylyl sulfate + L-Tyrosine methyl ester <=> Adenosine 3',5'-bisphosphate + L-Tyrosine methyl ester 4-sulfate (R04213, EC 2.8.2.9)
- 3'-Phosphoadenylyl sulfate + UDP-N-acetyl-D-galactosamine 4-sulfate <=> Adenosine 3',5'-bisphosphate + UDP-N-acetyl-D-galactosamine 4,6-bissulfate (R04476, EC 2.8.2.7)
- 3'-Phosphoadenylyl sulfate + alpha-D-Glucosyl-1,6-alpha-D-glucosyl-1,6-alpha-D-glucosyl-1,3-1-O-alkyl-2-O-acylglycerol <=> Adenosine 3',5'-bisphosphate + 6-Sulfo-alpha-D-glucosyl-1,6-alpha-D-glucosyl-1,6-alpha-D-glucosyl-1,3-1-O-alkyl-2-O-acylglycerol (R04643, EC 2.8.2.19)
- 3'-Phosphoadenylyl sulfate + Digalactosylceramide <=> Adenosine 3',5'-bisphosphate + Digalactosylceramide sulfate (R05105, EC 2.8.2.11)
- 3'-Phosphoadenylyl sulfate + [Heparan sulfate]-glucosamine <=> Adenosine 3',5'-bisphosphate + [Heparan sulfate]-glucosamine 3-sulfate (R05798, EC 2.8.2.23, 2.8.2.29)
- Galabiosylceramide + 3'-Phosphoadenylyl sulfate <=> Digalactosylceramide sulfate + Adenosine 3',5'-bisphosphate (R06122, EC 2.8.2.11)
- 3'-Phosphoadenylyl sulfate + Galactosylceramide <=> Adenosine 3',5'-bisphosphate + Sulfatide (R06279, EC 2.8.2.11)
- Quercetin 3,4'-bissulfate + 3'-Phosphoadenylyl sulfate <=> Quercetin 3,4',7-trissulfate + Adenosine 3',5'-bisphosphate (R06809, EC 2.8.2.28)
- 3'-Phosphoadenylyl sulfate + Glycolithocholate <=> Adenosine 3',5'-bisphosphate + Sulfoglycolithocholate (R07287, EC 2.8.2.14)
- 3'-Phosphoadenylyl sulfate + Dermatan <=> Adenosine 3',5'-bisphosphate + Dermatan 6'-sulfate (R07288, EC 2.8.2.17)
- 3'-Phosphoadenylyl sulfate + Glycochenodeoxycholate <=> Adenosine 3',5'-bisphosphate + Glycochenodeoxycholate 7-sulfate (R07289, EC 2.8.2.34)
- 3'-Phosphoadenylyl sulfate + Petromyzonol <=> Adenosine 3',5'-bisphosphate + Petromyzonol 24-sulfate (R07797, EC 2.8.2.31)
- 3'-Phosphoadenylyl sulfate + Scymnol <=> Adenosine 3',5'-bisphosphate + 5beta-Scymnol sulfate (R07798, EC 2.8.2.32)
- Indolylmethyl-desulfoglucosinolate + 3'-Phosphoadenylyl sulfate <=> Glucobrassicin + Adenosine 3',5'-bisphosphate (R08167, EC 2.8.2.24)
- p-Hydroxybenzyldesulphoglucosinolate + 3'-Phosphoadenylyl sulfate <=> Sinalbin + Adenosine 3',5'-bisphosphate (R08662, EC 2.8.2.-)
- 3-Methylthiopropyl-desulfoglucosinolate + 3'-Phosphoadenylyl sulfate <=> Glucoiberverin + Adenosine 3',5'-bisphosphate (R08669, EC 2.8.2.-)
- 4-Methylthiobutyl-desulfoglucosinolate + 3'-Phosphoadenylyl sulfate <=> Glucoerucin + Adenosine 3',5'-bisphosphate (R08671, EC 2.8.2.-)
- desulfo-Glucosinolate + 3'-Phosphoadenylyl sulfate <=> Glucosinolate + Adenosine 3',5'-bisphosphate (R08688, EC 2.8.2.38)
- Dehydroalanine + 3'-Phosphoadenylyl sulfate <=> L-Cysteate + Adenosine 3',5'-bisphosphate (R08699)
- Cholesterol + 3'-Phosphoadenylyl sulfate <=> Cholesterol sulfate + Adenosine 3',5'-bisphosphate (R08977, EC 2.8.2.14, 2.8.2.2)
- Pregnenolone + 3'-Phosphoadenylyl sulfate <=> 3beta-Hydroxypregn-5-en-20-one sulfate + Adenosine 3',5'-bisphosphate (R08978, EC 2.8.2.14, 2.8.2.2)
- 7-Hydroxymethyl-12-methylbenz[a]anthracene + 3'-Phosphoadenylyl sulfate <=> 7-Hydroxymethyl-12-methylbenz[a]anthracene sulfate + Adenosine 3',5'-bisphosphate (R09444, EC 2.8.2.14)
- 3'-Phosphoadenylyl sulfate + Desulfo-A47934 <=> Adenosine 3',5'-bisphosphate + A47934 (R10655, EC 2.8.2.36)
- 3'-Phosphoadenylyl sulfate + OA-6129 B1 <=> Adenosine 3',5'-bisphosphate + OA-6129 C (R10751, EC 2.8.2.-)
- 3'-Phosphoadenylyl sulfate + Galactosyl-1-alkyl-2-acylglycerol <=> Adenosine 3',5'-bisphosphate + Seminolipid (R10805, EC 2.8.2.11)
- 3'-Phosphoadenylyl sulfate + Dermatan 4-sulfate <=> Adenosine 3',5'-bisphosphate + Dermatan 4,6-sulfate (R10868, EC 2.8.2.33)
- 3'-Phosphoadenylyl sulfate + Chondroitin 4-sulfate <=> Adenosine 3',5'-bisphosphate + Chondroitin 4,6-sulfate (R10869, EC 2.8.2.33)
- 3'-Phosphoadenylyl sulfate + Dermatan <=> Adenosine 3',5'-bisphosphate + Dermatan 4-sulfate (R10873, EC 2.8.2.35)
- 3'-Phosphoadenylyl sulfate + alpha,alpha-Trehalose <=> Adenosine 3',5'-bisphosphate + 2-Sulfotrehalose (R10971, EC 2.8.2.37)
- 3'-Phosphoadenylyl sulfate + 12-Hydroxyjasmonate <=> Adenosine 3',5'-bisphosphate + 12-Sulfooxyjasmonate (R11796, EC 2.8.2.39)
- 3'-Phosphoadenylyl sulfate + 7-Methylthioheptyl-desulfoglucosinolate <=> Adenosine 3',5'-bisphosphate + 7-Methylthioheptyl glucosinolate (R11887, EC 2.8.2.38)
- 3'-Phosphoadenylyl sulfate + 8-Methylthiooctyl-desulfoglucosinolate <=> Adenosine 3',5'-bisphosphate + 8-Methylthiooctyl glucosinolate (R11888, EC 2.8.2.38)
- 3'-Phosphoadenylyl sulfate + omega-Hydroxy-beta-dihydromenaquinone-9 <=> Adenosine 3',5'-bisphosphate + omega-Sulfo-beta-dihydromenaquinone-9 (R12794, EC 2.8.2.40)
- 3'-Phosphoadenylyl sulfate + Lactosylceramide <=> Adenosine 3',5'-bisphosphate + Lactosylceramide sulfate (R12960, EC 2.8.2.11)
- 3'-Phosphoadenylyl sulfate + Heparosan D-glucuronate <=> Adenosine 3',5'-bisphosphate + Heparosan-N-sulfate D-glucuronate (R13047, EC 2.8.2.8)
- 3'-Phosphoadenylyl sulfate + Heparan sulfate containing L-iduronate 2-sulfate <=> Adenosine 3',5'-bisphosphate + 3-O-Sulfated heparan sulfate containing L-iduronate 2-sulfate (R13048, EC 2.8.2.30)

Pathways
- Purine metabolism (map00230)
- Glycosaminoglycan biosynthesis - chondroitin sulfate / dermatan sulfate (map00532)
- Glycosaminoglycan biosynthesis - heparan sulfate / heparin (map00534)
- Sulfur metabolism (map00920)
- Metabolic pathways (map01100)
- Microbial metabolism in diverse environments (map01120)
- Sulfur cycle (map01320)

Modules
- Assimilatory sulfate reduction, sulfate => H2S (M00176)

Classification
- Compounds with biological roles > Vitamins and cofactors > Cofactors > Coenzymes

Cross-references
- CAS: 482-67-7
- PubChem: 3355
- ChEBI: 17980
- KNApSAcK: C00007446
- PDB-CCD: PPS[PDBj]
- J-GLOBAL: J372.802A
